microRNA: hsa-miR-875-3p
Species: Homo sapiens
Database: miRTarBase
Content: experimentally tested microRNA to target interactions; genes are those of the organism named

Weak evidence from HITS-CLIP, PMID 19536157 (6):
BEND6, CELF1, MACROH2A1, PAQR7, TMEM151A, TMPRSS4

Weak evidence from HITS-CLIP, PMID 21572407 (1):
TMEM184B

Weak evidence from HITS-CLIP, PMID 23313552 (9):
SELENOI TMPO TFRC CYP27C1 GTF3C4 NAP1L4 SSR2 ATP1B3 PPP1R11

Weak evidence from HITS-CLIP, PMID 23824327 (16):
- BORCS5 (BLOC-1 related complex subunit 5)
- BUD23 (BUD23 rRNA methyltransferase and ribosome maturation factor)
- CCDC71L (coiled-coil domain containing 71 like)
- DYNLL2 (dynein light chain LC8-type 2)
- EPB41 (erythrocyte membrane protein band 4.1)
- FAIM2 (Fas apoptotic inhibitory molecule 2)
- FSD2 (fibronectin type III and SPRY domain containing 2)
- MT1A (metallothionein 1A)
- MTA3 (metastasis associated 1 family member 3)
- PIGS (phosphatidylinositol glycan anchor biosynthesis class S)
- R3HDM2 (R3H domain containing 2)
- RBM23 (RNA binding motif protein 23)
- RBMS3 (RNA binding motif single stranded interacting protein 3)
- SMNDC1 (survival motor neuron domain containing 1)
- SMOC2 (SPARC related modular calcium binding 2)
- SSBP2 (single stranded DNA binding protein 2)

Weak evidence from HITS-CLIP, PMID 27418678 (2):
- NDRG4 (NDRG family member 4)
- TRIM56 (tripartite motif containing 56)

Weak evidence from HITS-CLIP, PMID 28735896 (1):
- SLC30A4 (solute carrier family 30 member 4)

Weak evidence from PAR-CLIP, PMID 20371350 (9):
AAK1 PPP3CB RAB8A RPRD2 SERBP1 TRIB3 VAMP3 VIM VPS53

Weak evidence from PAR-CLIP, PMID 21572407 (9):
B3GNT2, EEF2, H2BC5, MAZ, PURB, SESN2, TVP23B, TVP23C, ZC3H4

Weak evidence from PAR-CLIP, PMID 22012620 (8):
- DSTYK (dual serine/threonine and tyrosine protein kinase)
- AVL9 (AVL9 cell migration associated)
- PEX5L (peroxisomal biogenesis factor 5 like)
- PAGR1 (PAXIP1 associated glutamate rich protein 1)
- SULT1B1 (sulfotransferase family 1B member 1)
- ANGEL2 (angel homolog 2)
- CCT5 (chaperonin containing TCP1 subunit 5)
- NUDT21 (nudix hydrolase 21)

Weak evidence from PAR-CLIP, PMID 22100165 (13):
- ADAMTS5 (ADAM metallopeptidase with thrombospondin type 1 motif 5)
- CD274 (CD274 molecule)
- MRPL36 (mitochondrial ribosomal protein L36)
- PARD6B (par-6 family cell polarity regulator beta)
- HMCN1 (hemicentin 1)
- ZNF37A (zinc finger protein 37A)
- TRIM25 (tripartite motif containing 25)
- DCAF4 (DDB1 and CUL4 associated factor 4)
- ZKSCAN5 (zinc finger with KRAB and SCAN domains 5)
- AIRIM (AFG2 interacting ribosome maturation factor)
- TBCEL (tubulin folding cofactor E like)
- CRPPA (CDP-L-ribitol pyrophosphorylase A)
- C8A (complement C8 alpha chain)

Weak evidence from PAR-CLIP, PMID 22291592 (2):
- METTL8 (methyltransferase 8, tRNA N3-cytidine)
- PAQR3 (progestin and adipoQ receptor family member 3)

Weak evidence from PAR-CLIP, PMID 23446348 (11):
CALR, ZNF44, STEAP3, ZNF850, BZW1, PTP4A2, CCND1, DCAF7, ZNF354B, DNTTIP2, RAP1B

Weak evidence from PAR-CLIP, PMID 23592263 (5):
- DHCR24 (24-dehydrocholesterol reductase)
- GNAS (GNAS complex locus)
- PLEC (plectin)
- RAD21 (RAD21 cohesin complex component)
- RBM38 (RNA binding motif protein 38)

Weak evidence from PAR-CLIP, PMID 26701625 (11):
- ADGRL1 (adhesion G protein-coupled receptor L1)
- AMBRA1 (autophagy and beclin 1 regulator 1)
- BRWD1 (bromodomain and WD repeat domain containing 1)
- CBX8 (chromobox 8)
- DNAJB14 (DnaJ heat shock protein family (Hsp40) member B14)
- FOSL1 (FOS like 1, AP-1 transcription factor subunit)
- GEM (GTP binding protein overexpressed in skeletal muscle)
- HLA-C (major histocompatibility complex, class I, C)
- IQSEC2 (IQ motif and Sec7 domain ArfGEF 2)
- WASF2 (WASP family member 2)
- ZSWIM4 (zinc finger SWIM-type containing 4)

Weak evidence from PAR-CLIP, PMID 27292025 (6):
ASAP1, CANX, CLCN3, MLXIP, NEK3, YOD1
